Equation: malonyl-[ACP] + acetyl-CoA + H(+) = 3-oxobutanoyl-[ACP] + CO2 + CoA
Participants:
- malonyl-[ACP]: GENERIC:9623; reactive part O-(S-malonylpantetheine-4'-phosphoryl)-L-serine residue (CHEBI:78449)
- acetyl-CoA [acetyl-CoA(4−)]: CHEBI:57288; formula C23H34N7O17P3S, charge -4; SMILES CC(=O)SCCNC(=O)CCNC(=O)[C@H](O)C(C)(C)COP(=O)([O-])OP(=O)([O-])OC[C@H]1O[C@@H](n2cnc3c(N)ncnc32)[C@H](O)[C@@H]1OP(=O)([O-])[O-]
- H(+) [hydron]: CHEBI:15378; formula H, charge 1; SMILES [H+]
- 3-oxobutanoyl-[ACP]: GENERIC:9625; reactive part O-(S-3-oxobutanoylpantetheine-4'-phosphoryl)-L-serine residue (CHEBI:78450)
- CO2 [carbon dioxide]: CHEBI:16526; formula CO2, charge 0; SMILES O=C=O
- CoA [coenzyme A(4−)]: CHEBI:57287; formula C21H32N7O16P3S, charge -4; SMILES CC(C)(COP(=O)([O-])OP(=O)([O-])OC[C@H]1O[C@@H](n2cnc3c(N)ncnc32)[C@H](O)[C@@H]1OP(=O)([O-])[O-])[C@@H](O)C(=O)NCCC(=O)NCCS
Reaction SMILES (left to right): *N[C@@H](COP(=O)([O-])OCC(C)(C)[C@@H](O)C(=O)NCCC(=O)NCCSC(=O)CC(=O)[O-])C(*)=O.CC(=O)SCCNC(=O)CCNC(=O)[C@H](O)C(C)(C)COP(=O)([O-])OP(=O)([O-])OC[C@H]1O[C@@H](N2C=NC3=C2N=CN=C3N)[C@H](O)[C@@H]1OP(=O)([O-])[O-].[H+]>>*N[C@@H](COP(=O)([O-])OCC(C)(C)[C@@H](O)C(=O)NCCC(=O)NCCSC(=O)CC(C)=O)C(*)=O.O=C=O.CC(C)(COP(=O)([O-])OP(=O)([O-])OC[C@H]1O[C@@H](N2C=NC3=C2N=CN=C3N)[C@H](O)[C@@H]1OP(=O)([O-])[O-])[C@@H](O)C(=O)NCCC(=O)NCCS
Status: approved, chemically balanced.

- Limosilactobacillus reuteri (strain DSM 20016) (Lactobacillus reuteri): fabH (A5VK78; by sequence model)
- Limosilactobacillus reuteri subsp. reuteri (strain JCM 1112) (Lactobacillus reuteri): fabH (B2G7L1; by sequence model)
- Listeria innocua serovar 6a (strain ATCC BAA-680 / CLIP 11262): fabH (Q929H1; by sequence model)
- Listeria monocytogenes serotype 4b (strain F2365): fabH (Q71XG3; by sequence model)
- Listeria monocytogenes serovar 1/2a (strain ATCC BAA-679 / EGD-e): fabH (Q8Y573; by sequence model)
- Listeria welshimeri serovar 6b (strain ATCC 35897 / DSM 20650 / CCUG 15529 / CIP 8149 / NCTC 11857 / SLCC 5334 / V8): fabH (A0AKV5; by sequence model)
- Marinobacter nauticus (strain ATCC 700491 / DSM 11845 / VT8) (Marinobacter aquaeolei): fabH (A1U0E3; by sequence model)
- Mesorhizobium japonicum (strain LMG 29417 / CECT 9101 / MAFF 303099) (Mesorhizobium loti (strain MAFF 303099)): fabH (Q982Z8; by sequence model)
- Methylococcus capsulatus (strain ATCC 33009 / NCIMB 11132 / Bath): fabH (Q606L3; by sequence model)
- Microcystis aeruginosa (strain NIES-843 / IAM M-2473): fabH (B0JXE2; by sequence model)
- Mycobacteroides abscessus (strain ATCC 19977 / DSM 44196 / CCUG 20993 / CIP 104536 / JCM 13569 / NCTC 13031 / TMC 1543 / L948) (Mycobacterium abscessus): fabH (B1MKD7; by sequence model)
- Natranaerobius thermophilus (strain ATCC BAA-1301 / DSM 18059 / JW/NM-WN-LF): fabH (B2A2M5; by sequence model)
- Neisseria gonorrhoeae (strain ATCC 700825 / FA 1090): fabH (Q5F4X5; by sequence model)
- Neisseria gonorrhoeae (strain NCCP11945): fabH (B4RJI1; by sequence model)
- Neisseria meningitidis serogroup A / serotype 4A (strain DSM 15465 / Z2491): fabH (Q9JW56; by sequence model)
- Neisseria meningitidis serogroup B (strain ATCC BAA-335 / MC58): fabH (Q9JXR6; by sequence model)
- Neisseria meningitidis serogroup C (strain 053442): fabH (A9M142; by sequence model)
- Neisseria meningitidis serogroup C / serotype 2a (strain ATCC 700532 / DSM 15464 / FAM18): fabH (A1KRY9; by sequence model)
- Nitratidesulfovibrio vulgaris (strain ATCC 29579 / DSM 644 / CCUG 34227 / NCIMB 8303 / VKM B-1760 / Hildenborough) (Desulfovibrio vulgaris): fabH (Q72CS6; by sequence model)
- Nitratidesulfovibrio vulgaris (strain DP4) (Desulfovibrio vulgaris): fabH (A1VEK1; by sequence model)
- Nitratidesulfovibrio vulgaris (strain DSM 19637 / Miyazaki F) (Desulfovibrio vulgaris): fabH (B8DJG1; by sequence model)
- Nitrosomonas europaea (strain ATCC 19718 / CIP 103999 / KCTC 2705 / NBRC 14298): fabH (Q82U60; by sequence model)
- Nitrosomonas eutropha (strain DSM 101675 / C91 / Nm57): fabH (Q0AIS4; by sequence model)
- Nitrosospira multiformis (strain ATCC 25196 / NCIMB 11849 / C 71): fabH (Q2YA46; by sequence model)
- Nostoc sp. (strain PCC 7120 / SAG 25.82 / UTEX 2576): fabH (Q8Z062; by sequence model)
- Novosphingobium aromaticivorans (strain ATCC 700278 / DSM 12444 / CCUG 56034 / CIP 105152 / NBRC 16084 / F199): fabH (Q2G5S1; by sequence model)
- Oceanobacillus iheyensis (strain DSM 14371 / CIP 107618 / JCM 11309 / KCTC 3954 / HTE831): fabH (Q8ERU6; by sequence model)
- Oenococcus oeni (strain ATCC BAA-331 / PSU-1): fabH (Q04DM7; by sequence model)
- Oleidesulfovibrio alaskensis (strain ATCC BAA-1058 / DSM 17464 / G20) (Desulfovibrio alaskensis): fabH (Q30YM1; by sequence model)
- Parabacteroides distasonis (strain ATCC 8503 / DSM 20701 / CIP 104284 / JCM 5825 / NCTC 11152): fabH (A6LEP7; by sequence model)
- Paraburkholderia phymatum (strain DSM 17167 / CIP 108236 / LMG 21445 / STM815) (Burkholderia phymatum): fabH (B2JFI9; by sequence model)
- Paracidovorax citrulli (strain AAC00-1) (Acidovorax citrulli): fabH (A1TLD7; by sequence model)
- Paracoccus denitrificans (strain Pd 1222): fabH (A1B364; by sequence model)
- Paramagnetospirillum magneticum (strain ATCC 700264 / AMB-1) (Magnetospirillum magneticum): fabH (Q2W4R7; by sequence model)
- Pasteurella multocida (strain Pm70): fabH (Q9CJS8; by sequence model)
- Pectobacterium atrosepticum (strain SCRI 1043 / ATCC BAA-672) (Erwinia carotovora subsp. atroseptica): fabH (Q6D690; by sequence model)
- Persephonella marina (strain DSM 14350 / EX-H1): fabH (C0QPF4; by sequence model)
- Phocaeicola vulgatus (strain ATCC 8482 / DSM 1447 / JCM 5826 / CCUG 4940 / NBRC 14291 / NCTC 11154) (Bacteroides vulgatus): fabH (A6KXK3; by sequence model)
- Photorhabdus laumondii subsp. laumondii (strain DSM 15139 / CIP 105565 / TT01) (Photorhabdus luminescens subsp. laumondii): fabH (Q7N384; by sequence model)
- Polaromonas naphthalenivorans (strain CJ2): fabH (A1VRU7; by sequence model)
- Polaromonas sp. (strain JS666 / ATCC BAA-500): fabH (Q126I8; by sequence model)
- Polynucleobacter asymbioticus (strain DSM 18221 / CIP 109841 / QLW-P1DMWA-1) (Polynucleobacter necessarius subsp. asymbioticus): fabH (A4SVV4; by sequence model)
- Polynucleobacter necessarius subsp. necessarius (strain STIR1): fabH (B1XTK6; by sequence model)
- Porphyra purpurea (Red seaweed) (Ulva purpurea): fabH (P51196; by sequence model)
- Porphyra umbilicalis (Purple laver) (Red alga): fabH (P31176; by sequence model)
- Porphyromonas gingivalis (strain ATCC 33277 / DSM 20709 / CIP 103683 / JCM 12257 / NCTC 11834 / 2561): fabH (B2RH63; by sequence model)
- Porphyromonas gingivalis (strain ATCC BAA-308 / W83): fabH (Q7MAV3; by sequence model)
- Prochlorococcus marinus (strain MIT 9215): fabH (A8G2E1; by sequence model)
- Prochlorococcus marinus (strain MIT 9301): fabH (A3PAK3; by sequence model)
- Prochlorococcus marinus (strain MIT 9312): fabH (Q31D45; by sequence model)
- Prochlorococcus marinus (strain MIT 9313): fabH (Q7V4F6; by sequence model)
- Prochlorococcus marinus (strain MIT 9515): fabH (A2BUB2; by sequence model)
- Prochlorococcus marinus (strain NATL2A): fabH (Q46HN8; by sequence model)
- Prochlorococcus marinus (strain SARG / CCMP1375 / SS120): fabH (Q7VE55; by sequence model)
- Prochlorococcus marinus subsp. pastoris (strain CCMP1986 / NIES-2087 / MED4): fabH (Q7V3E0; by sequence model)
- Pseudoalteromonas atlantica (strain T6c / ATCC BAA-1087): fabH (Q15TZ6; by sequence model)
- Pseudoalteromonas translucida (strain TAC 125): fabH (Q3IBW0; by sequence model)
- Pseudomonas aeruginosa (strain LESB58): fabH (B7V4R0; by sequence model)
- Pseudomonas aeruginosa (strain UCBPP-PA14): fabH (Q02QG7; by sequence model)
- Psychromonas ingrahamii (strain DSM 17664 / CCUG 51855 / 37): fabH (A1STW1; by sequence model)
- Pyropia yezoensis (Susabi-nori) (Porphyra yezoensis): fabH (Q1XDU1; by sequence model)
- Ralstonia nicotianae (strain ATCC BAA-1114 / GMI1000) (Ralstonia solanacearum): fabH (Q8Y0J4; by sequence model)
- Ralstonia pickettii (strain 12J): fabH (B2U968; by sequence model)
- Rhizobium johnstonii (strain DSM 114642 / LMG 32736 / 3841) (Rhizobium leguminosarum bv. viciae): fabH (Q1MIS6; by sequence model)
- Rhizobium meliloti (strain 1021) (Ensifer meliloti) (Sinorhizobium meliloti): fabH (Q92QT4; by sequence model)
- Rhizobium rhizogenes (strain K84 / ATCC BAA-868) (Agrobacterium radiobacter): fabH (B9JCY9; by sequence model)
- Rhizorhabdus wittichii (strain DSM 6014 / CCUG 31198 / JCM 15750 / NBRC 105917 / EY 4224 / RW1) (Sphingomonas wittichii): fabH (A5VC86; by sequence model)
- Rhodobacter capsulatus (Rhodopseudomonas capsulata): fabH (P30790; by sequence model)
- Rhodopirellula baltica (strain DSM 10527 / NCIMB 13988 / SH1): fabH (P59814; by sequence model)
- Rhodospirillum centenum (strain ATCC 51521 / SW): fabH (B6IMR5; by sequence model)
- Rhodospirillum rubrum (strain ATCC 11170 / ATH 1.1.1 / DSM 467 / LMG 4362 / NCIMB 8255 / S1): fabH (Q2RTS8; by sequence model)
- Rickettsia akari (strain Hartford): fabH (A8GPW1; by sequence model)
- Rickettsia bellii (strain OSU 85-389): fabH (A8GY06; by sequence model)
- Rickettsia bellii (strain RML369-C): fabH (Q1RKA5; by sequence model)
- Rickettsia canadensis (strain McKiel): fabH (A8EZX3; by sequence model)
- Rickettsia conorii (strain ATCC VR-613 / Malish 7): fabH (Q92GC1; by sequence model)
- Rickettsia felis (strain ATCC VR-1525 / URRWXCal2) (Rickettsia azadi): fabH (Q4UK49; by sequence model)
- Rickettsia massiliae (strain Mtu5): fabH (A8F2R3; by sequence model)
- Rickettsia prowazekii (strain Madrid E): fabH (Q9ZCH1; by sequence model)
- Rickettsia rickettsii (strain Iowa): fabH (B0BV80; by sequence model)
- Rickettsia rickettsii (strain Sheila Smith): fabH (A8GTP2; by sequence model)
- Rickettsia typhi (strain ATCC VR-144 / Wilmington): fabH (Q68VX7; by sequence model)
- Roseiflexus castenholzii (strain DSM 13941 / HLO8): fabH (A7NK75; by sequence model)
- Roseiflexus sp. (strain RS-1): fabH (A5UWI7; by sequence model)
- Roseobacter denitrificans (strain ATCC 33942 / OCh 114) (Erythrobacter sp. (strain OCh 114)) (Roseobacter denitrificans): fabH (Q164C9; by sequence model)
- Rubrobacter xylanophilus (strain DSM 9941 / JCM 11954 / NBRC 16129 / PRD-1): fabH (Q1AW87; by sequence model)
- Ruegeria pomeroyi (strain ATCC 700808 / DSM 15171 / DSS-3) (Silicibacter pomeroyi): fabH (Q5LQJ5; by sequence model)
- Ruegeria sp. (strain TM1040) (Silicibacter sp.): fabH (Q1GI69; by sequence model)
- Salmonella arizonae (strain ATCC BAA-731 / CDC346-86 / RSK2980): fabH (A9MGC9; by sequence model)
- Salmonella choleraesuis (strain SC-B67): fabH (Q57QG4; by sequence model)
- Salmonella paratyphi A (strain ATCC 9150 / SARB42): fabH (Q5PGU1; by sequence model)
- Salmonella paratyphi B (strain ATCC BAA-1250 / SPB7): fabH (A9N5L3; by sequence model)
- Salmonella typhi: fabH (Q8Z7J6; by sequence model)
- Salmonella typhimurium (strain LT2 / SGSC1412 / ATCC 700720): fabH (O85139; by sequence model)
- Serratia proteamaculans (strain 568): fabH (A8GD17; by sequence model)
- Shewanella oneidensis (strain ATCC 700550 / JCM 31522 / CIP 106686 / LMG 19005 / NCIMB 14063 / MR-1): fabH (Q8EDH1; by sequence model)
- Shigella boydii serotype 4 (strain Sb227): fabH (Q31ZE6; by sequence model)
- Shigella dysenteriae serotype 1 (strain Sd197): fabH (Q32EV1; by sequence model)
- Shigella flexneri: fabH (Q83RS8; by sequence model)
- Shigella flexneri serotype 5b (strain 8401): fabH (Q0T5U5; by sequence model)
- Shigella sonnei (strain Ss046): fabH (Q3Z326; by sequence model)
- Sinorhizobium medicae (strain WSM419) (Ensifer medicae): fabH (A6U7Q5; by sequence model)
- Sodalis glossinidius (strain morsitans): fabH (Q2NU42; by sequence model)
- Solibacter usitatus (strain Ellin6076): fabH (Q01QV9; by sequence model)
- Sphingopyxis alaskensis (strain DSM 13593 / LMG 18877 / RB2256) (Sphingomonas alaskensis): fabH (Q1GT90; by sequence model)
- Spinacia oleracea (Spinach): (Q07510)
- Staphylococcus aureus (strain COL): fabH (Q5HHA2; by sequence model)
- Staphylococcus aureus (strain JH1): fabH (A6U089; by sequence model)
- Staphylococcus aureus (strain JH9): fabH (A5IRG0; by sequence model)
- Staphylococcus aureus (strain MRSA252): fabH (Q6GIA4; by sequence model)
- Staphylococcus aureus (strain MSSA476): fabH (Q6GAU3; by sequence model)
- Staphylococcus aureus (strain MW2): fabH (Q8NXE2; by sequence model)
- Staphylococcus aureus (strain Mu3 / ATCC 700698): fabH (A7X0K2; by sequence model)
- Staphylococcus aureus (strain Mu50 / ATCC 700699): fabH (P68795; by sequence model)
- Staphylococcus aureus (strain N315): fabH (P99159; by sequence model)
- Staphylococcus aureus (strain NCTC 8325 / PS 47): fabH (Q2FZS0; by sequence model)
- Staphylococcus aureus (strain Newman): fabH (A6QFJ3; by sequence model)
- Staphylococcus aureus (strain USA300 / TCH1516): fabH (A8Z088; by sequence model)
- Staphylococcus aureus (strain USA300): fabH (Q2FI93; by sequence model)
- Staphylococcus aureus (strain bovine RF122 / ET3-1): fabH (Q2YWV3; by sequence model)
- Staphylococcus epidermidis (strain ATCC 12228 / FDA PCI 1200): fabH1 (Q8CPT4; by sequence model); fabH2 (Q8CUB8; by sequence model)
- Staphylococcus epidermidis (strain ATCC 35984 / DSM 28319 / BCRC 17069 / CCUG 31568 / BM 3577 / RP62A): fabH (Q5HQI2; by sequence model)
- Staphylococcus haemolyticus (strain JCSC1435): fabH (Q4L4Z3; by sequence model)
- Staphylococcus saprophyticus subsp. saprophyticus (strain ATCC 15305 / DSM 20229 / NCIMB 8711 / NCTC 7292 / S-41): fabH (Q49WB6; by sequence model)
- Streptococcus agalactiae serotype III (strain NEM316): fabH (P64112; by sequence model)
- Streptococcus agalactiae serotype Ia (strain ATCC 27591 / A909 / CDC SS700): fabH (Q3K338; by sequence model)
- Streptococcus agalactiae serotype V (strain ATCC BAA-611 / 2603 V/R): fabH (P64113; by sequence model)
- Streptococcus equi subsp. equi (strain 4047): fabH (C0M7U3; by sequence model)
- Streptococcus equi subsp. zooepidemicus (strain H70): fabH (C0ME18; by sequence model)
- Streptococcus equi subsp. zooepidemicus (strain MGCS10565): fabH (B4U1B3; by sequence model)
- Streptococcus gordonii (strain Challis / ATCC 35105 / BCRC 15272 / CH1 / DL1 / V288): fabH (A8AYW5; by sequence model)
- Streptococcus mutans serotype c (strain ATCC 700610 / UA159): fabH (Q8DSN2; by sequence model)
- Streptococcus pneumoniae (strain 70585): fabH (C1C5F4; by sequence model)
- Streptococcus pneumoniae (strain ATCC 700669 / Spain 23F-1): fabH (B8ZLI3; by sequence model)
- Streptococcus pneumoniae (strain ATCC BAA-255 / R6): fabH (P0A3C6; by sequence model)
- Streptococcus pneumoniae (strain CGSP14): fabH (B2ILW2; by sequence model)
- Streptococcus pneumoniae (strain Hungary19A-6): fabH (B1I9L1; by sequence model)
- Streptococcus pneumoniae (strain JJA): fabH (C1CCI2; by sequence model)
- Streptococcus pneumoniae (strain P1031): fabH (C1CIR8; by sequence model)
- Streptococcus pneumoniae (strain Taiwan19F-14): fabH (C1CPS7; by sequence model)
- Streptococcus pneumoniae serotype 19F (strain G54): fabH (B5E7F8; by sequence model)
- Streptococcus pneumoniae serotype 2 (strain D39 / NCTC 7466): fabH (Q04M58; by sequence model)
- Streptococcus pyogenes serotype M1: fabH (Q99YD2; by sequence model)
- Streptococcus pyogenes serotype M12 (strain MGAS2096): fabH (Q1JA87; by sequence model)
- Streptococcus pyogenes serotype M12 (strain MGAS9429): fabH (Q1JKE0; by sequence model)
- Streptococcus pyogenes serotype M18 (strain MGAS8232): fabH (P64115; by sequence model)
- Streptococcus pyogenes serotype M2 (strain MGAS10270): fabH (Q1JFD2; by sequence model)
- Streptococcus pyogenes serotype M28 (strain MGAS6180): fabH (Q48RR7; by sequence model)
- Streptococcus pyogenes serotype M3 (strain ATCC BAA-595 / MGAS315): fabH (P0DB00; by sequence model)
- Streptococcus pyogenes serotype M3 (strain SSI-1): fabH (P0DB01; by sequence model)
- Streptococcus pyogenes serotype M4 (strain MGAS10750): fabH (Q1J582; by sequence model)
- Streptococcus pyogenes serotype M49 (strain NZ131): fabH (B5XHY5; by sequence model)
- Streptococcus pyogenes serotype M5 (strain Manfredo): fabH (A2RCX0; by sequence model)
- Streptococcus pyogenes serotype M6 (strain ATCC BAA-946 / MGAS10394): fabH (Q5XAE0; by sequence model)
- Streptococcus sanguinis (strain SK36): fabH (A3CQ60; by sequence model)
- Streptococcus suis (strain 05ZYH33): fabH (A4VXD4; by sequence model)
- Streptococcus suis (strain 98HAH33): fabH (A4W3N0; by sequence model)
- Streptococcus thermophilus (strain ATCC BAA-250 / LMG 18311): fabH (Q5M5S1; by sequence model)
- Streptococcus thermophilus (strain ATCC BAA-491 / LMD-9): fabH (Q03M55; by sequence model)
- Streptococcus thermophilus (strain CNRZ 1066): fabH (Q5M184; by sequence model)
- Streptococcus uberis (strain ATCC BAA-854 / 0140J): fabH (B9DVE9; by sequence model)
- Streptomyces avermitilis (strain ATCC 31267 / DSM 46492 / JCM 5070 / NBRC 14893 / NCIMB 12804 / NRRL 8165 / MA-4680): fabH1 (Q82BB8; by sequence model); fabH2 (Q82M29; by sequence model)
- Sulfurimonas denitrificans (strain ATCC 33889 / DSM 1251) (Thiomicrospira denitrificans (strain ATCC 33889 / DSM 1251)): fabH (Q30PN6; by sequence model)
- Sulfurovum sp. (strain NBC37-1): fabH (A6QBY0; by sequence model)
- Symbiobacterium thermophilum (strain DSM 24528 / JCM 14929 / IAM 14863 / T): fabH (Q67PG0; by sequence model)
- Synechococcus elongatus (strain ATCC 33912 / PCC 7942 / FACHB-805) (Anacystis nidulans R2): fabH (Q31N84; by sequence model)
- Synechococcus sp. (strain ATCC 27144 / PCC 6301 / SAUG 1402/1) (Anacystis nidulans): fabH (Q5N5X5; by sequence model)
- Synechococcus sp. (strain RCC307): fabH (A5GQJ2; by sequence model)
- Synechococcus sp. (strain WH7803): fabH (A5GP11; by sequence model)
- Synechocystis sp. (strain ATCC 27184 / PCC 6803 / Kazusa): fabH (P73951; by sequence model)
- Syntrophomonas wolfei subsp. wolfei (strain DSM 2245B / Goettingen): fabH (Q0AVV3; by sequence model)
- Thermosynechococcus vestitus (strain NIES-2133 / IAM M-273 / BP-1): fabH (Q8DKL4; by sequence model)
- Thioalkalivibrio sulfidiphilus (strain HL-EbGR7): fabH (B8GSX7; by sequence model)
- Thiobacillus denitrificans (strain ATCC 25259 / T1): fabH (Q3SIM4; by sequence model)
- Trichodesmium erythraeum (strain IMS101): fabH (Q114K0; by sequence model)
- Trichormus variabilis (strain ATCC 29413 / PCC 7937) (Anabaena variabilis): fabH (Q3M9J4; by sequence model)
- Tropheryma whipplei (strain TW08/27) (Whipple's bacillus): fabH (P64117; by similarity)
- Tropheryma whipplei (strain Twist) (Whipple's bacillus): fabH (P64116; by similarity)
- Variovorax paradoxus (strain S110): fabH (C5CSE2; by sequence model)
- Verminephrobacter eiseniae (strain EF01-2): fabH (A1WMX5; by sequence model)
- Vesicomyosocius okutanii subsp. Calyptogena okutanii (strain HA): fabH (A5CWU7; by sequence model)
- Vibrio cholerae serotype O1 (strain ATCC 39315 / El Tor Inaba N16961): fabH2 (Q9KLJ3; by sequence model); fabH1 (Q9KQH5; by sequence model)
- Vibrio parahaemolyticus serotype O3:K6 (strain RIMD 2210633): fabH2 (Q87HJ2; by sequence model); fabH1 (Q87N20; by sequence model)
- Vibrio vulnificus (strain CMCP6): fabH2 (Q8D719; by sequence model); fabH1 (Q8D8G6; by sequence model)
- Vibrio vulnificus (strain YJ016): fabH2 (Q7M7I3; by sequence model); fabH1 (Q7M7J9; by sequence model)
- Wolbachia pipientis subsp. Culex pipiens (strain wPip): fabH (B3CML1; by sequence model)
- Wolbachia pipientis wMel: fabH (Q73GG9; by sequence model)
- Wolbachia sp. subsp. Brugia malayi (strain TRS): fabH (Q5GS22; by sequence model)
- Xanthomonas campestris pv. campestris (strain ATCC 33913 / DSM 3586 / NCPPB 528 / LMG 568 / P 25): fabH (Q8PBV1; by sequence model)
- Xanthomonas citri pv. citri (strain 306): fabH (Q8PNE8; by sequence model)
- Xanthomonas euvesicatoria pv. vesicatoria (strain 85-10) (Xanthomonas campestris pv. vesicatoria): fabH (Q3BWI9; by sequence model)
- Xanthomonas oryzae pv. oryzae (strain MAFF 311018): fabH (Q2P7B9; by sequence model)
- Xylella fastidiosa (strain 9a5c): fabH (Q9PCG4; by sequence model)
- Xylella fastidiosa (strain Temecula1 / ATCC 700964): fabH (Q87CL7; by sequence model)
- Yersinia enterocolitica serotype O:8 / biotype 1B (strain NCTC 13174 / 8081): fabH (A1JN67; by sequence model)
- Yersinia pestis: fabH (Q8ZFT7; by sequence model)
- Yersinia pestis (strain Pestoides F): fabH (A4TLS3; by sequence model)
- Yersinia pestis bv. Antiqua (strain Antiqua): fabH (Q1C6M8; by sequence model)
- Yersinia pestis bv. Antiqua (strain Nepal516): fabH (Q1CI19; by sequence model)
- Yersinia pseudotuberculosis serotype I (strain IP32953): fabH (Q669L1; by sequence model)
- Yersinia pseudotuberculosis serotype O:1b (strain IP 31758): fabH (A7FH25; by sequence model)

Literature: PMID:22753059, PMID:15987898, PMID:9721286, PMID:15901703, PMID:8910376, PMID:10629181, PMID:10840036, PMID:1551888, PMID:11375394, PMID:7592873

Enzyme classification: EC 2.3.1.180, beta-ketoacyl-[acyl-carrier-protein] synthase III
Gene Ontology function: GO:0033818 beta-ketoacyl-acyl-carrier-protein synthase III activity
Cross-references: EcoCyc 2.3.1.180-RXN; MetaCyc 2.3.1.180-RXN; KEGG R10707
Rhea entry RHEA:12080. (part 2 of 2)
